MNXR101125: Lysophospholipase (C18:1)

Reaction: (9Z)-octadecenoate (MNXM1364393) + sn-glycerol 3-phosphocholine (MNXM1369256) = Lysophosphatidylcholine (homo sapiens, C18:1) (MNXM147137) + H2O (WATER)
Not balanced or not checked.
Compounds:
- (9Z)-octadecenoate (MNXM1364393; chebi:30823), C18H33O2, charge -1, SMILES CCCCCCCC/C=C\CCCCCCCC(=O)[O-]
- sn-glycerol 3-phosphocholine (MNXM1369256; chebi:16870), C8H20NO6P, charge 0, SMILES C[N+](C)(C)CCOP(=O)([O-])OC[C@H](O)CO
- Lysophosphatidylcholine (homo sapiens, C18:1) (MNXM147137; biggM:lpchol_hs_18_1)
- H2O (WATER; mnx:WATER), H2O, charge 0, SMILES [H]O[H]

The same reaction in each source database:
- BiGG LPASE_18_1 (Lysophospholipase (C18:1)): Sn-Glycero-3-phosphocholine + H+ + Octadecenoate (n-C18:1) = H2O H2O + Lysophosphatidylcholine (homo sapiens, C18:1)
